Equation: L-threonyl-[myosin heavy-chain] + ATP = O-phospho-L-threonyl-[myosin heavy-chain] + ADP + H(+)
Participants:
- L-threonyl-[myosin heavy-chain]: GENERIC:13718; reactive part L-threonine residue (CHEBI:30013)
- ATP [ATP(4−)]: CHEBI:30616; formula C10H12N5O13P3, charge -4; SMILES Nc1ncnc2c1ncn2[C@@H]1O[C@H](COP(=O)([O-])OP(=O)([O-])OP(=O)([O-])[O-])[C@@H](O)[C@H]1O
- O-phospho-L-threonyl-[myosin heavy-chain]: GENERIC:13719; reactive part O-phospho-L-threonine residue (CHEBI:61977)
- ADP [ADP(3−)]: CHEBI:456216; formula C10H12N5O10P2, charge -3; SMILES Nc1ncnc2c1ncn2[C@@H]1O[C@H](COP(=O)([O-])OP(=O)([O-])[O-])[C@@H](O)[C@H]1O
- H(+) [hydron]: CHEBI:15378; formula H, charge 1; SMILES [H+]
Reaction SMILES (left to right): *N[C@H](C(*)=O)[C@@H](C)O.NC1=NC=NC2=C1N=CN2[C@@H]1O[C@H](COP(=O)([O-])OP(=O)([O-])OP(=O)([O-])[O-])[C@@H](O)[C@H]1O>>*N[C@H](C(*)=O)[C@@H](C)OP(=O)([O-])[O-].NC1=NC=NC2=C1N=CN2[C@@H]1O[C@H](COP(=O)([O-])OP(=O)([O-])[O-])[C@@H](O)[C@H]1O.[H+]
Status: approved, chemically balanced.

Enzymes curated in Swiss-Prot (4 proteins, 1 organisms):
- Dictyostelium discoideum (Social amoeba): mhkA (P42527; physiological direction left-to-right; experimental; PMID:7822274); mhkB (P90648; physiological direction left-to-right; experimental; PMID:9115238); mhkD (Q54SF9); mhkC (Q8MY12; physiological direction left-to-right; curator inference; PMID:11278493, PMID:12475956)

Literature: PMID:2822719, PMID:1321427, PMID:2168881, PMID:2549052, PMID:6309772, PMID:3027076

Enzyme classification: EC 2.7.11.7, [myosin heavy-chain] kinase
Gene Ontology function: GO:0016905 myosin heavy chain kinase activity
Cross-references: MetaCyc 2.7.11.7-RXN; KEGG R04023
Rhea entry RHEA:11424.
